Pathway figure: Signaling pathways involved in ferroptosis
Paper: Genome, Metabolism, or Immunity: Which Is the Primary Decider of Pancreatic Cancer Fate through Non-Apoptotic Cell Death?. Erfaneh Barar, et al. Biomedicines. 2023 Oct;11(10). PMC10603981, F1
Text mining of the figure suggests these Homo sapiens genes: SLC3A2, SLC7A11, GPX4, ACACA, ACSL4, FASN, SQSTM1, NUPR1

Caption: Signaling pathways involved in ferroptosis. After entering, cystine via system XC− antiporter GPX4 works as an antioxidant and reduces intracellular ROS. However, HSPA5 enhances GPX4 antioxidant activity by stabilizing this enzyme. HSP90 inhibits this antioxidant and subsequently increases ROS. On the one hand, ER enhances GPX4 via AFT4, facilitating HSPA5 expression. On the other hand, it facilitates PLOOH by releasing ACSL4. Mitochondria increases ROS levels via different cycles, including the Fenton reaction and TCA. Iron accumulation, the product of ferritinophagy or degradation of SLC40A1, provides an ingredient for the Fenton reaction. Ferritinophagy is also enhanced by autophagy receptors, NCO4, or SQSTM1. Lipid peroxidation results in ferroptosis and pore formation, which NUPR1 can inhibit. Abbreviations: SLC32A, Solute Carrier Family 32; ASLC7A11, Solute Carrier Family 7A11; AFT4, Adaptive Fourier Transform 4; GSH, glutathione; GSSG, oxidized glutathione; GPX4, glutathione peroxidase 4; HSP90, Heat Shock Protein 90; HSP5A, Heat Shock Protein 5A; ROS, Reactive Oxygen Species; NUPR1, Nuclear Protein 1; ACSL4, Acyl-CoA Synthetase Long-Chain Family Member 4; ACACA, Acetyl-CoA Carboxylase Alpha; FA, fatty acid; FASN, fatty acid synthase; PUFA, Polyunsaturated Fatty Acid; ALOX, Arachidonate Lipoxygenase; PLOOH, phospholipid hydroperoxide; NCO4, nuclear coactivator 4; SQSTM1, sequestosome 1. Created with BioRender.com. Accessed on 30 July 2023.
